MAP2K6 (Homo sapiens): relations recorded in INOH
Pathway Commons derived these pairs by rule from the database's reactions. Any PMIDs belong to those reactions, and may not test the pair. Where INOH names a whole class, such as kinases, every member is listed, tested or not.

MAP2K6 changes the state of AKT1 [PMID 13678960, 15996891, 16303314]; AKT2 [PMID 13678960, 15996891, 16303314]; AKT3 [PMID 13678960, 15996891, 16303314].
MAP2K6 controls phosphorylation of AKT1 [PMID 15996891, 16303314]; AKT2 [PMID 15996891, 16303314]; AKT3 [PMID 15996891, 16303314].
MAP2K6 has its phosphorylation controlled by MAP3K1 [PMID 8663074, 8974401, 9362518, 9564042, 9639556, 9774977 and 14 more]; MAP3K7 [PMID 8533096, 8622669, 8663074, 8974401, 9362518, 9564042 and 29 more].